BAS1 (SGD:S000001807)
GO-CAM causal activity model. Organism: Saccharomyces cerevisiae S288C.

Annotated activities:
- BAS1 has DNA-binding transcription factor activity, RNA polymerase II-specific [mutant phenotype: PMID 1495962]
- BAS1 has RNA polymerase II cis-regulatory region sequence-specific DNA binding [direct assay: PMID 2683089]
- BAS1 acts in positive regulation of transcription by RNA polymerase II [genetic interaction: PMID 3303332]
Other statements:
- BAS1 (located in nucleus) [direct assay: PMID 9705508]